UTP--glucose-1-phosphate uridylyltransferase (gene UGP2, UniProt Q16851, HMDBP01074, locus 2p14-p13); also called UDP-glucose pyrophosphorylase, UDPGP, UGPase

Organism: Homo sapiens
Type: enzyme
EC: 2.7.7.9
Location: Cytoplasm
General function: Involved in nucleotidyltransferase activity
Specific function: Plays a central role as a glucosyl donor in cellular metabolic pathways.
Domains: UDPGP (PF01704)

Reactions
reaction R00289 (experimental data)

Pathways
Amino sugar and nucleotide sugar metabolism (map00520); Congenital disorder of glycosylation CDG-IId (SMP00579); Galactose Metabolism (SMP00043); Galactose metabolism (map00052); Galactosemia (SMP00182); Galactosemia II (GALK) (SMP00495); Galactosemia III (SMP00496); GLUT-1 deficiency syndrome (SMP00580); Glycogen synthetase deficiency (SMP00552); Glycogenosis, Type III. Cori disease, Debrancher glycogenosis (SMP00553); Glycogenosis, Type IV. Amylopectinosis, Anderson disease (SMP00554); Glycogenosis, Type VI. Hers disease (SMP00555); Lactose Synthesis (SMP00444); Mucopolysaccharidosis VI. Sly syndrome (SMP00556); Nucleotide Sugars Metabolism (SMP00010); Pentose and glucuronate interconversions (map00040); Starch and Sucrose Metabolism (SMP00058); Starch and sucrose metabolism (map00500); Sucrase-isomaltase deficiency (SMP00557)

Associated metabolites
Glucose 1-phosphate; Uridine diphosphate glucose; Pyrophosphate; Uridine triphosphate; Phosphate

Gene Ontology
Biological process: glucose 1-phosphate metabolic process; glycogen biosynthetic process; xenobiotic metabolic process; glucose metabolic process; phosphorylation; UDP-glucuronate biosynthetic process; UDP-glucose metabolic process
Cellular component: cytosol
Function: nucleotidyltransferase activity; transferase activity, transferring phosphorus-containing groups; transferase activity; catalytic activity
Molecular function: UTP:glucose-1-phosphate uridylyltransferase activity; pyrimidine ribonucleotide binding; glucose binding; metal ion binding
Process: metabolic process

References
PMID 15489334, PMID 19608861, PMID 8354390, PMID 8631325, PMID 8612650